Current status of photodynamic technology for urothelial cancer
Current status of photodynamic technology for urothelial cancer. Keiji Inoue, et al. Cancer Sci. 2022 Feb;113(2):392-398. PMC8819295, F2

The porphyrin biosynthesis pathway in the cancer cell. In tumor cells, ferrochelatase is inactive, and heme production from protoporphyrin IX (PpIX) is suppressed. Furthermore, the activity of ABCG2 is downregulated, and the excretion of PpIX is suppressed. On the other hand, PpIX production is promoted in tumor cells due to the activation of the porphyrin synthetic enzyme and peptide transporter 1 (PEPT1). As a result, PpIX accumulates in excess in the mitochondria of tumor cells. The basic biological property of tumor cells to rely on anaerobic metabolism is common across all cancer types and is known as the Warburg effect
